Vadastuximab (USAN/INN)
KEGG drug D11294

[Properties]
- Type: Peptide Monoclonal antibody
- Sequence: (Heavy chain) XVQLVQSGAE VKKPGASVKV SCKASGYTFT NYDINWVRQA PGQGLEWIGW IYPGDGSTKY NEKFKAKATL TADTSTSTAY MELRSLRSDD TAVYYCASGY EDAMDYWGQG TTVTVSSAST KGPSVFPLAP SSKSTSGGTA ALGCLVKDYF PEPVTVSWNS GALTSGVHTF PAVLQSSGLY SLSSVVTVPS SSLGTQTYIC NVNHKPSNTK VDKKVEPKSC DKTHTCPPCP APELLGGPCV FLFPPKPKDT LMISRTPEVT CVVVDVSHED PEVKFNWYVD GVEVHNAKTK PREEQYNSTY RVVSVLTVLH QDWLNGKEYK CKVSNKALPA PIEKTISKAK GQPREPQVYT LPPSRDELTK NQVSLTCLVK GFYPSDIAVE WESNGQPENN YKTTPPVLDS DGSFFLYSKL TVDKSRWQQG NVFSCSVMHE ALHNHYTQKS LSLSPGK (Light chain) DIQMTQSPSS LSASVGDRVT INCKASQDIN SYLSWFQQKP GKAPKTLIYR ANRLVDGVPS RFSGSGSGQD YTLTISSLQP EDFATYYCLQ YDEFPLTFGG GTKVEIKRTV AAPSVFIFPP SDEQLKSGTA SVVCLLNNFY PREAKVQWKV DNALQSGNSQ ESVTEQDSKD STYSLSSTLT LSKADYEKHK VYACEVTHQG LSSPVTKSFN RGEC (Disulfide bridge: H22-H96, H144-H200, H220-L214, H226-H'226, H229-H'229, H2611-H321, H367-H425, H'22-H'96, H'144-H'200, H'220-L'214, H'261-H'321, H'367-H'425, L23-L88, L134-L194, L'23-L'88, L'134-L'194)

[Efficacy]
- Antineoplastic, Anti-CD33 antibody

[Targets]
- CD33 (SIGLEC3)

[Pathways of the targets]
- Hematopoietic cell lineage (hsa04640)

[Classification]
- Target-based classification of drugs > Cell surface molecules and ligands > Cell adhesion molecules: Ig superfamiy > SIGLEC family > CD33 (SIGLEC3)

[Comment]
- Treatment of leukemia

[Cross-references]
- CAS: 1436390-63-4
- PubChem: 384585272
